SLC25A22: innate immunity interactions
Curated in InnateDB. Organism: Homo sapiens.

- RNF2 interacts with SLC25A22 (physical association). anti bait coimmunoprecipitation, epithelial cell, prostate gland, PMID 24457600; affinity chromatography technology, PMID 24457600